RHEA:31243: L-4-hydroxyglutamate semialdehyde + NAD(+) + H2O = (4S)-4-hydroxy-L-glutamate + NADH + 2 H(+)

Left side:
- L-4-hydroxyglutamate semialdehyde [L-4-hydroxyglutamate semialdehyde zwitterion]: CHEBI:62637; formula C5H9NO4, charge 0; SMILES [NH3+][C@@H](C[C@@H](O)C=O)C(=O)[O-]
- NAD(+) [NAD(1−)]: CHEBI:57540; formula C21H26N7O14P2, charge -1; SMILES NC(=O)c1ccc[n+]([C@@H]2O[C@H](COP(=O)([O-])OP(=O)([O-])OC[C@H]3O[C@@H](n4cnc5c(N)ncnc54)[C@H](O)[C@@H]3O)[C@@H](O)[C@H]2O)c1
- H2O [water]: CHEBI:15377; formula H2O, charge 0; SMILES O
Right side:
- (4S)-4-hydroxy-L-glutamate [erythro-4-hydroxy-L-glutamate(1−)]: CHEBI:6331; formula C5H8NO5, charge -1; SMILES [NH3+][C@@H](C[C@@H](O)C(=O)[O-])C(=O)[O-]
- NADH [NADH(2−)]: CHEBI:57945; formula C21H27N7O14P2, charge -2; SMILES NC(=O)C1=CN([C@@H]2O[C@H](COP(=O)([O-])OP(=O)([O-])OC[C@H]3O[C@@H](n4cnc5c(N)ncnc54)[C@H](O)[C@@H]3O)[C@@H](O)[C@H]2O)C=CC1
- 2 x H(+) [hydron]: CHEBI:15378; formula H, charge 1; SMILES [H+]
Reaction SMILES (left to right): [NH3+][C@@H](C[C@@H](O)C=O)C(=O)[O-].NC(=O)C1=CC=C[N+]([C@@H]2O[C@H](COP(=O)([O-])OP(=O)([O-])OC[C@H]3O[C@@H](N4C=NC5=C4N=CN=C5N)[C@H](O)[C@@H]3O)[C@@H](O)[C@H]2O)=C1.[H]O[H]>>[NH3+][C@@H](C[C@@H](O)C(=O)[O-])C(=O)[O-].NC(=O)C1=CN([C@@H]2O[C@H](COP(=O)([O-])OP(=O)([O-])OC[C@H]3O[C@@H](N4C=NC5=C4N=CN=C5N)[C@H](O)[C@@H]3O)[C@@H](O)[C@H]2O)C=CC1.[H+].[H+]
Status: approved, chemically balanced.
Gene Ontology function: GO:0004029 aldehyde dehydrogenase (NAD+) activity
Cross-references: MetaCyc RXN-14472; KEGG R05051
Specific form of: an aldehyde + NAD(+) + H2O = a carboxylate + NADH + 2 H(+) (RHEA:16185)

Literature: PMID:22516612, PMID:23928095
